SynGO synapse annotation of Chd4
Organism: Rattus norvegicus
Type: Gene Ontology causal activity model
Rationale: Fig.1: "The NuRD complex assembles in the cerebellar cortex and promotes granule neuron presynaptic differentiation in vivo" Fig.2: "Knockout of the core NuRD complex subunit Chd4 impairs granule neuron/Purkinje cell synaptogenesis and neurotransmission in the cerebellar cortex" 3/7/2018 Pim - Note: CHD4 is a nuclear protein that regulates mRNA transcription.. Experimental description: P4 Sprague-Dawley rat pups
Gene products: Chd4

Annotated activities:
1. activity of Chd4 [PMID 24991957]
   part of: regulation of synapse assembly (occurs in cerebellar granule cell to Purkinje cell synapse) [PMID 24991957]